Candidate Homo sapiens genes, from OCR of the figure and alias matching: PC, CAV1, RHOA, RAC1

Caption: Cartoons of PAR-1-dependent signaling by APC and thrombin in endothelial cells when EPCR is either free or occupied by protein C. (Left Panel) EPCR interacts with caveolin-1 (Cav-1) within lipid-rafts of endothelial cells when it is not occupied by the Gla-domain of protein C. Thrombin cleavage of PAR-1 activates RhoA, up-regulates the NF-κB pathway and elicits disruptive signaling responses by signaling through G12/13 and/or Gq proteins. (Right Panel) The occupancy of EPCR by protein C leads to dissociation of EPCR from caveolin-1 and a switch in the specificity of PAR-1, presumably by signaling via the Gi-protein. Under these conditions, the thrombin cleavage of PAR-1 activates Rac1, inhibits the activation of the NF-κB pathway and initiates protective responses in endothelial cells. See the text for more detail. The figure is adopted from Ref. with modifications.
Paper: THE OCCUPANCY OF ENDOTHELIAL PROTEIN C RECEPTOR BY ITS LIGAND MODULATES THE PAR-1 DEPENDENT SIGNALING SPECIFICITY OF COAGULATION PROTEASES. Alireza R. Rezaie. IUBMB Life. ;63(6):390-396. PMC3121899, F3
Pathway figure: Cartoons of PAR-1-dependent signaling by APC and thrombin in endothelial cells when EPCR is either free or occupied by protein C
